Reaction: 4-Hydroxy-3-methoxy-benzaldehyde + GcoA <-> Enzyme-ligand complex (SABIO-RK)

Amycolatopsis sp.: With reduced flavin or flavoprotein as one donor, and incorporation of one atom of oxygen (EC 1.14.14), gcoA (P0DPQ7). Source: A promiscuous cytochrome P450 aromatic O-demethylase for lignin bioconversion (PMID 29950589).
  GcoA + 4-Hydroxy-3-methoxy-benzaldehyde => Enzyme-ligand complex